p-Methoxy-N-methylphenethylamine
Mus musculus, Comparative Toxicogenomics Database, MeSH D003189

P-Methoxy-N-methylphenethylamine results in increased phosphorylation of protein:
- Mapk1, Mapk3 (PMID 29402411)

P-Methoxy-N-methylphenethylamine results in decreased activity of protein:
- Nr3c1 (PMID 7887964)

Interactions in context:
- KIT protein affects the susceptibility to p-Methoxy-N-methylphenethylamine (PMID 32871113)
- epigallocatechin gallate inhibits the reaction [p-Methoxy-N-methylphenethylamine results in increased phosphorylation of MAPK1 protein] (PMID 29402411)
- epigallocatechin gallate inhibits the reaction [p-Methoxy-N-methylphenethylamine results in increased phosphorylation of MAPK3 protein] (PMID 29402411)

Effects on cell and tissue processes:
- p-Methoxy-N-methylphenethylamine results in increased mast cell degranulation, in Abdomen (PMID 30261224)
- epigallocatechin gallate inhibits the reaction [[p-Methoxy-N-methylphenethylamine results in increased positive regulation of reactive oxygen species biosynthetic process] which results in increased abundance of Reactive Oxygen Species], in Ganglia, Spinal, Cell Line, Tumor (PMID 29402411)
- [p-Methoxy-N-methylphenethylamine results in increased positive regulation of reactive oxygen species biosynthetic process] which results in increased abundance of Reactive Oxygen Species, in Ganglia, Spinal, Cell Line, Tumor (PMID 29402411)
